Pcdhgb7 (MGI:MGI:1935199)
Organism: Mus musculus
Type: Gene Ontology causal activity model

Other statements:
- Pcdhgb7 (located in membrane) [PMID 15347688]